MNXR203206: reaction in the MetaNetX namespace

Reaction: CO2 (MNXM13) + 3-methoxyphenol (MNXM6823) = H(+) (MNXM1) + 2-hydroxy-4-methoxybenzoate (MNXM810972)
Mass and charge balanced.

The same reaction in each source database:
- Rhea 80579: 2-hydroxy-4-methoxybenzoate + H(+) = 3-methoxyphenol + CO2
